Curated chemical-gene interactions, Comparative Toxicogenomics Database
Organism: Cricetulus griseus

Effects on cell and tissue processes:
- the compound results in decreased cellular metabolic process, in Lung, Cell Line, Transformed (PMID 31733235)
- the compound results in increased micronucleus organization, in Lung, Cell Line, Transformed (PMID 31733235)

Compound: ethane methanesulfonate (MeSH C066383)
